Organism: Homo sapiens
Source: DisGeNet, disease

Members (26):
ACVR1, AR, BRAF, DLL3, ESR1, ESR2, FGFR1, HEY1, HEY2, HGF, HIF1A, IDH2, KIAA1549, KRAS, LATS1, LATS2, MET, MMP3, MMP9, NCOA3, NDRG1, NF1, NOTCH1, NOTCH2, NTRK2, PTPN11

Category: Protoplasmic astrocytoma